leucine N-acetyltransferase
Rhea reaction RHEA:20089

Enzyme classification: EC 2.3.1.66, leucine N-acetyltransferase
Equation: L-leucine + acetyl-CoA = N-acetyl-L-leucine + CoA + H(+)
Participants:
- L-leucine [L-leucine zwitterion]: CHEBI:57427; formula C6H13NO2, charge 0; SMILES CC(C)C[C@H]([NH3+])C(=O)[O-]
- acetyl-CoA [acetyl-CoA(4−)]: CHEBI:57288; formula C23H34N7O17P3S, charge -4; SMILES CC(=O)SCCNC(=O)CCNC(=O)[C@H](O)C(C)(C)COP(=O)([O-])OP(=O)([O-])OC[C@H]1O[C@@H](n2cnc3c(N)ncnc32)[C@H](O)[C@@H]1OP(=O)([O-])[O-]
- N-acetyl-L-leucine [N-acetyl-L-leucinate]: CHEBI:58270; formula C8H14NO3, charge -1; SMILES CC(=O)N[C@@H](CC(C)C)C(=O)[O-]
- CoA [coenzyme A(4−)]: CHEBI:57287; formula C21H32N7O16P3S, charge -4; SMILES CC(C)(COP(=O)([O-])OP(=O)([O-])OC[C@H]1O[C@@H](n2cnc3c(N)ncnc32)[C@H](O)[C@@H]1OP(=O)([O-])[O-])[C@@H](O)C(=O)NCCC(=O)NCCS
- H(+) [hydron]: CHEBI:15378; formula H, charge 1; SMILES [H+]
Reaction SMILES (left to right): CC(C)C[C@H]([NH3+])C(=O)[O-].CC(=O)SCCNC(=O)CCNC(=O)[C@H](O)C(C)(C)COP(=O)([O-])OP(=O)([O-])OC[C@H]1O[C@@H](N2C=NC3=C2N=CN=C3N)[C@H](O)[C@@H]1OP(=O)([O-])[O-]>>CC(=O)N[C@@H](CC(C)C)C(=O)[O-].CC(C)(COP(=O)([O-])OP(=O)([O-])OC[C@H]1O[C@@H](N2C=NC3=C2N=CN=C3N)[C@H](O)[C@@H]1OP(=O)([O-])[O-])[C@@H](O)C(=O)NCCC(=O)NCCS.[H+]
Status: approved, chemically balanced.
Gene Ontology function: GO:0050050 L-leucine N-acetyltransferase activity
Cross-references: MetaCyc LEUCINE-N-ACETYLTRANSFERASE-RXN; KEGG R01089
Comment: Published in: Suzukake, S., Hayashi, H., Hori, M. and Umezawa, H. Biosnthesis of leupeptin III. Isolation and properties of an enzyme synthesizing acetyl-L-leucine. J. Antibiot. 33 (1982) 857–862.
Specific form of: an L-alpha-amino acid + acetyl-CoA = an N-acetyl-L-alpha-amino acid + CoA + H(+) (RHEA:83863)
